7,8-dihydroneopterin triphosphate biosynthesis in Mycobacterium tuberculosis (strain ATCC 25177 / H37Ra)

Class: Cofactor biosynthesis

Sub-pathway: 7,8-dihydroneopterin triphosphate from GTP
Step 1 of 1: GTP cyclohydrolase 1, gene folE (MRA_3648), UniProt A5U8T4, EC 3.5.4.16
  GTP + H2O = 7,8-dihydroneopterin 3'-triphosphate + formate + H(+) [RHEA:17473]
  Evidence for the pathway: by sequence model
